Data on one enzyme class from the literature (BRENDA) (part 3 of 3)
Reaction: ATP + UDP-N-acetyl-alpha-D-muramoyl-L-alanine + D-glutamate = ADP + phosphate + UDP-N-acetyl-alpha-D-muramoyl-L-alanyl-D-glutamate

Cloning:
- expressed as His-tagged enzyme in Escherichia coli BL21 DE3/pLysS; Staphylococcus pyogenes, Staphylococcus aureus [El-Sherbeini 1998]
- expressed in Escherichia coli; Escherichia coli [Bouhss 1999a]
- expressed in Escherichia coli JM83(pMLD58); Escherichia coli [Auger 1998]
- expression in Escherichia coli; Staphylococcus aureus [Patin 2010]
- gene murD, murD is located in a cluster near the other cell division genes such as ftsW, co-expression of GST-tagged MurD with MBP-fusion PknA, a mycobacterial eukaryotic-type serine/threonine kinase, in Escherichia coli BL21(DE3) cells leading to phosphorylation of mMurD. Also overexpression of murD in Mycobacterium smegmatis as His-tagged protein yields a phosphorylated enzyme; Mycobacterium tuberculosis [Thakur 2008]
- gene murD, recombinant expression of His6-tagged enzyme in Escherichia coli strain DH5alpha; Escherichia coli [Sink 2016]

Purification:
- method that includes chromatography by a Talon resin; Staphylococcus aureus [El-Sherbeini 1998]
- method that includes DEAE-Trisacryl M and hydroxyapatite-Ultrogel chromatography. Large-scale purification using 2-mercaptoethanol as a reducing agent, results in 200 mg of purified enzyme from 54 l of culture, adducts with one or two molecules of 2-mercaptoethanol are formed. Replacement of 2-mercaptoethanol by dithiothreitol gave 162 mg of enzyme from 36 l of culture yielding no clusters with the reducing agent.; Escherichia coli [Auger 1998]
- recombinant His6-tagged enzyme from Escherichia coli strain DH5alpha by nickel affinity chromatography and dialysis; Escherichia coli [Sink 2016]
- recombinant protein; Staphylococcus aureus [Patin 2010]
- recombinant recombinant GST-tagged MurD from Escherichia coli by glutathione affinity chromatography, His-tagged MurD from Mycobacterium smegmatis by nickel affinity chromatography; Mycobacterium tuberculosis [Thakur 2008]

Application:
- analysis (assay for monitoring enzyme activity based on the accumulation of adenosine 5'-diphosphate, a product of the reaction catalyzed by MurD ligase, by conversion to a fluorescent signal via a coupled enzyme system, with counterscreen assay to eliminate false positive results); Escherichia coli [Kristan 2009]
- drug development (MurD is a target for small molecule chemotherapeutics); Escherichia coli [Bratkovic 2008]
- drug development (the enzyme is a target in the development of potential antibiotics designed to target the peptidoglycan biosynthetic pathway); Escherichia coli [Sink 2016]

Organism:
- JM83(pMLD58) [Bouhss 2002]

Enzyme: EC 6.3.2.9: UDP-N-acetylmuramoyl-L-alanine-D-glutamate ligase.
Names used:
- MurD; Escherichia coli, Mycobacterium tuberculosis [Humljan 2006, Thakur 2008, Bratkovic 2008, Frlan 2008, Sink 2016, Isa 2019]
- MurD cell wall enzyme; Pseudomonas aeruginosa [Paradis-Bleau 2006]
- MurD ligase; Escherichia coli [Kotnik 2007, Perdih 2008]
- UDP-N-acetylmuramoyl-L-alanine:D-glutamate ligase; Escherichia coli [Frlan 2008]
- UDP-N-acetylmuramoyl-L-alanine:D-glutamateligase; Mycobacterium tuberculosis [Thakur 2008]

References:
[Bouhss 1999a] Bouhss, A.; Dementin, S.; Parquet, C.; Mengin-Lecreulx, D.; Bertrand, J.A.; Le Beller, D.; Dideberg, O.; van Heijenoort, J.; Blanot, D. Role of the ortholog and paralog amino acid invariants in the active site of the UDP-MurNAc-L-alanine:D-glutamate ligase (MurD) (1999), Biochemistry, 38, 12240-12247.
[El-Sherbeini 1998] El-Sherbeini, M.; Geissler, W.M.; Pittman, J.; Yuan, X.; Wong, K.K.; Pompliano, D.L. Cloning and expression of Staphylococcus aureus and Streptococcus pyogenes murD genes encoding uridine diphosphate N-acetylmuramoyl-L-alanine:D-glutamate ligases (1998), Gene, 210, 117-125.
[Bouhss 2002] Bouhss, A.; Dementin, S.; Van Heijenoort, J.; Parquet, C.; Blanot, D. MurC and MurD synthetases of peptidoglycan biosynthesis: borohydride trapping of acyl-phosphate intermediates (2002), Methods Enzymol., 354, 189-196.
[Auger 1998] Auger, G.; Martin, L.; Bertrand, J.; Ferrari, P.; Fanchon, E.; Vaganay, S.; Petillot, Y.; van Heijenoort, J.; Blanot, D.; Dideberg, O. Large-scale preparation, purification, and crystallization of UDP-N-acetylmuramoyl-L-alanine: D-glutamate ligase from Escherichia coli (1998), Protein Expr. Purif., 13, 23-29.
[Kotnik 2007] Kotnik, M.; Humljan, J.; Contreras-Martel, C.; Oblak, M.; Kristan, K.; Herve, M.; Blanot, D.; Urleb, U.; Gobec, S.; Dessen, A.; Solmajer, T. Structural and functional characterization of enantiomeric glutamic acid derivatives as potential transition state analogue inhibitors of MurD ligase (2007), J. Mol. Biol., 370, 107-115.
[Paradis-Bleau 2006] Paradis-Bleau, C.; Beaumont, M.; Boudreault, L.; Lloyd, A.; Sanschagrin, F.; Bugg, T.D.; Levesque, R.C. Selection of peptide inhibitors against the Pseudomonas aeruginosa MurD cell wall enzyme (2006), Peptides, 27, 1693-1700.
[Humljan 2006] Humljan, J.; Kotnik, M.; Boniface, A.; Solmajer, T.; Urleb, U.; Blanot, D.; Gobec, S. A new approach towards peptidosulfonamides: synthesis of potential inhibitors of bacterial peptidoglycan biosynthesis enzymes MurD and MurE (2006), Tetrahedron, 62, 10980-10988.
[Thakur 2008] Thakur, M.; Chakraborti, P.K. Ability of PknA, a mycobacterial eukaryotic-type serine/threonine kinase, to transphosphorylate MurD, a ligase involved in the process of peptidoglycan biosynthesis (2008), Biochem. J., 415, 27-33.
[Bratkovic 2008] Bratkovic, T.; Lunder, M.; Urleb, U.; Strukelj, B. Peptide inhibitors of MurD and MurE, essential enzymes of bacterial cell wall biosynthesis (2008), J. Basic Microbiol., 48, 202-206.
[Frlan 2008] Frlan, R.; Kovac, A.; Blanot, D.; Gobec, S.; Pecar, S.; Obreza, A. Design and synthesis of novel N-benzylidenesulfonohydrazide inhibitors of MurC and MurD as potential antibacterial agents (2008), Molecules, 13, 11-30.
[Perdih 2008] Perdih, A.; Hodoscek, M.; Solmajer, T. MurD ligase from E. coli: Tetrahedral intermediate formation study by hybrid quantum mechanical/molecular mechanical replica path method (2008), Proteins, 15, 744-759.
[Kristan 2009] Kristan, K.; Kotnik, M.; Oblak, M.; Urleb, U. New high-throughput fluorimetric assay for discovering inhibitors of UDP-N-acetylmuramyl-L-alanine: D-glutamate (MurD) ligase (2009), J. Biomol. Screen., 14, 412-418.
[Patin 2010] Patin, D.; Boniface, A.; Kovac, A.; Hervé, M.; Dementin, S.; Barreteau, H.; Mengin-Lecreulx, D.; Blanot, D. Purification and biochemical characterization of Mur ligases from Staphylococcus aureus (2010), Biochimie, 92, 1793-1800.
[Sink 2016] Sink, R.; Kotnik, M.; Zega, A.; Barreteau, H.; Gobec, S.; Blanot, D.; Dessen, A.; Contreras-Martel, C. Crystallographic study of peptidoglycan biosynthesis enzyme MurD: domain movement revisited (2016), PLoS ONE, 11, e0152075 .
[Isa 2019] Isa, M.A. Homology modeling and molecular dynamic simulation of UDP-N-acetylmuramoyl-L-alanine-D-glutamate ligase (MurD) from Mycobacterium tuberculosis H37Rv using in silico approach (2019), Comput. Biol. Chem., 78, 116-126.